# SAH_riboswitch regulon

Organism: Acidovorax avenae subsp. citrulli AAC00-1
Source: RegPrecise 3
Regulator type: RNA regulatory element
Size: 4 genes in 2 operons
Method: comparative genomics reconstruction; positions are relative to the first gene's start codon

Regulated operons:
Operon ahcY-COG1189-metF
  Element: CCCTACCGAGGAGCG... at -165 (score 42.5)
  ahcY (Aave_4060): Adenosylhomocysteinase (EC 3.3.1.1)
  COG1189 (Aave_4059): S-adenosyl-L-methionine-dependent ribosomal RNA methyltransferase
  metF (Aave_4058): 5,10-methylenetetrahydrofolate reductase (EC 1.5.1.20)
Operon metH
  Element: CCTCCGAGGAGCGTT... at -143 (score 34.6)
  metH (Aave_0214): 5-methyltetrahydrofolate--homocysteine methyltransferase (EC 2.1.1.13)

Biological process: Methionine metabolism
Effector: S-adenosylhomocysteine
Regulator family: RF01057
Regulog: SAH_riboswitch - Comamonadaceae
